Signaling pathways common to AD and DM induced by GLP-1R agonism
GLP-1R as a potential link between diabetes and Alzheimer’s disease. Shujun Li, et al. Front Aging Neurosci. 2025;17(NA). PMC12328308, F2

Schematic representation of signaling pathways common to AD and DM induced by GLP-1R agonism. These include AMPK, PI3K/AKT, CaMKK2-AMPK, NF-κB, insulin/IGF-1 R and the mitochondrial signaling pathway

Candidate Homo sapiens genes, from OCR of the figure and alias matching: SIRT1, CAMKK2, CA3, IGF1R, BACE1
